Curated chemical-gene interactions, Comparative Toxicogenomics Database (part 6 of 8)
Organism: Homo sapiens

- [Sodium Chloride co-treated with the compound] results in decreased expression of and affects the localization of PLS3 protein (PMID 38598786)
- [Sodium Chloride co-treated with the compound] results in decreased expression of PLS3 protein (PMID 38598786)
- [the compound co-treated with Furaldehyde] results in decreased expression of and affects the localization of PLXNB2 protein (PMID 38598786)
- [Sodium Chloride co-treated with the compound] results in increased expression of and affects the localization of PLXNB2 protein (PMID 38598786)
- [the compound co-treated with Furaldehyde] results in decreased expression of and affects the localization of PML protein (PMID 38598786)
- [Sodium Chloride co-treated with the compound] results in decreased expression of and affects the localization of PML protein (PMID 38598786)
- [Sodium Chloride co-treated with the compound] results in increased expression of PML protein (PMID 38598786)
- [Sodium Chloride co-treated with the compound] results in decreased expression of PNP protein (PMID 38598786)
- [the compound co-treated with Furaldehyde] results in decreased expression of and affects the localization of POF1B protein (PMID 38598786)
- [Sodium Chloride co-treated with the compound] results in decreased expression of and affects the localization of POF1B protein (PMID 38598786)
- [Sodium Chloride co-treated with the compound] results in increased expression of POF1B protein (PMID 38598786)
- [the compound co-treated with Furaldehyde] results in decreased expression of and affects the localization of PPA1 protein (PMID 38598786)
- [Sodium Chloride co-treated with the compound] results in decreased expression of and affects the localization of PPA1 protein (PMID 38598786)
- [Sodium Chloride co-treated with the compound] results in decreased expression of and affects the localization of PPA2 protein (PMID 38598786)
- [Sodium Chloride co-treated with the compound] results in increased expression of PPA2 protein (PMID 38598786)
- [Sodium Chloride co-treated with the compound] results in decreased expression of and affects the localization of PPIA protein (PMID 38598786)
- [the compound co-treated with Furaldehyde] results in increased expression of and affects the localization of PPIB protein (PMID 38598786)
- [Sodium Chloride co-treated with the compound] results in decreased expression of and affects the localization of PPIB protein (PMID 38598786)
- [Sodium Chloride co-treated with the compound] results in decreased expression of PPIB protein (PMID 38598786)
- [Furaldehyde co-treated with the compound] results in decreased expression of PPL protein (PMID 38598786)
- [the compound co-treated with Furaldehyde] results in decreased expression of and affects the localization of PPL protein (PMID 38598786)
- [Sodium Chloride co-treated with the compound] results in decreased expression of and affects the localization of PPL protein (PMID 38598786)
- [Sodium Chloride co-treated with the compound] results in increased expression of PPL protein (PMID 38598786)
- [the compound co-treated with Furaldehyde] results in decreased expression of and affects the localization of PPP1CB protein (PMID 38598786)
- [Sodium Chloride co-treated with the compound] results in decreased expression of PPP1R13L protein (PMID 38598786)
- [Sodium Chloride co-treated with the compound] results in increased expression of and affects the localization of PPP1R13L protein (PMID 38598786)
- [Sodium Chloride co-treated with the compound] results in decreased expression of and affects the localization of PPP2R1A protein (PMID 38598786)
- [the compound co-treated with Furaldehyde] results in decreased expression of and affects the localization of PPP2R2A protein (PMID 38598786)
- [Sodium Chloride co-treated with the compound] results in decreased expression of and affects the localization of PPP2R2A protein (PMID 38598786)
- [the compound co-treated with Furaldehyde] results in decreased expression of and affects the localization of PPP3CA protein (PMID 38598786)
- [Sodium Chloride co-treated with the compound] results in decreased expression of and affects the localization of PPP4R1 protein (PMID 38598786)
- [the compound co-treated with Furaldehyde] results in increased expression of and affects the localization of PRDX2 protein (PMID 38598786)
- [Sodium Chloride co-treated with the compound] results in increased expression of PRDX3 protein (PMID 38598786)
- [Sodium Chloride co-treated with the compound] results in decreased expression of and affects the localization of PRDX5 protein (PMID 38598786)
- [the compound co-treated with Furaldehyde] results in increased expression of and affects the localization of PRDX6 protein (PMID 38598786)
- [Sodium Chloride co-treated with the compound] results in decreased expression of and affects the localization of PREP protein (PMID 38598786)
- [Sodium Chloride co-treated with the compound] results in increased expression of and affects the localization of PRKCD protein (PMID 38598786)
- [Sodium Chloride co-treated with the compound] results in decreased expression of PRKCSH protein (PMID 38598786)
- [Sodium Chloride co-treated with the compound] results in increased expression of and affects the localization of PRKCSH protein (PMID 38598786)
- [Furaldehyde co-treated with the compound] results in decreased expression of PRKDC protein (PMID 38598786)
- [Sodium Chloride co-treated with the compound] results in decreased expression of and affects the localization of PRKDC protein (PMID 38598786)
- [Furaldehyde co-treated with the compound] results in decreased expression of PRMT5 protein (PMID 38598786)
- [the compound co-treated with Furaldehyde] results in increased expression of and affects the localization of PRMT5 protein (PMID 38598786)
- [Sodium Chloride co-treated with the compound] results in increased expression of and affects the localization of PROM2 protein (PMID 38598786)
- [the compound co-treated with Furaldehyde] results in increased expression of and affects the localization of PRRC2A protein (PMID 38598786)
- [Sodium Chloride co-treated with the compound] results in increased expression of and affects the localization of PRRC2A protein (PMID 38598786)
- [Sodium Chloride co-treated with the compound] results in increased expression of and affects the localization of PRRC2C protein (PMID 38598786)
- [Sodium Chloride co-treated with the compound] results in increased expression of and affects the localization of PRXL2A protein (PMID 38598786)
- [the compound co-treated with Furaldehyde] results in increased expression of and affects the localization of PSAT1 protein (PMID 38598786)
- [Sodium Chloride co-treated with the compound] results in decreased expression of PSAT1 protein (PMID 38598786)
- [Sodium Chloride co-treated with the compound] results in decreased expression of PSMA1 protein (PMID 38598786)
- [Sodium Chloride co-treated with the compound] results in decreased expression of PSMA2 protein (PMID 38598786)
- [Sodium Chloride co-treated with the compound] results in decreased expression of PSMA3 protein (PMID 38598786)
- [Sodium Chloride co-treated with the compound] results in increased expression of and affects the localization of PSMA5 protein (PMID 38598786)
- [Sodium Chloride co-treated with the compound] results in decreased expression of PSMA6 protein (PMID 38598786)
- [Sodium Chloride co-treated with the compound] results in decreased expression of PSMB1 protein (PMID 38598786)
- [Sodium Chloride co-treated with the compound] results in decreased expression of PSMB4 protein (PMID 38598786)
- [Sodium Chloride co-treated with the compound] results in decreased expression of PSMB5 protein (PMID 38598786)
- [Sodium Chloride co-treated with the compound] results in decreased expression of PSMB7 protein (PMID 38598786)
- [Sodium Chloride co-treated with the compound] results in decreased expression of and affects the localization of PSMC2 protein (PMID 38598786)
- [the compound co-treated with Furaldehyde] results in increased expression of and affects the localization of PSMC4 protein (PMID 38598786)
- [Sodium Chloride co-treated with the compound] results in increased expression of and affects the localization of PSMC4 protein (PMID 38598786)
- [Furaldehyde co-treated with the compound] results in decreased expression of PSMD1 protein (PMID 38598786)
- [the compound co-treated with Furaldehyde] results in increased expression of and affects the localization of PSMD1 protein (PMID 38598786)
- [Sodium Chloride co-treated with the compound] results in decreased expression of and affects the localization of PSMD12 protein (PMID 38598786)
- [the compound co-treated with Furaldehyde] results in increased expression of and affects the localization of PSMD13 protein (PMID 38598786)
- [the compound co-treated with Furaldehyde] results in increased expression of and affects the localization of PSMD14 protein (PMID 38598786)
- [Sodium Chloride co-treated with the compound] results in increased expression of and affects the localization of PSMD14 protein (PMID 38598786)
- [Sodium Chloride co-treated with the compound] results in decreased expression of and affects the localization of PSMD2 protein (PMID 38598786)
- [the compound co-treated with Furaldehyde] results in increased expression of and affects the localization of PSMD3 protein (PMID 38598786)
- [Sodium Chloride co-treated with the compound] results in increased expression of and affects the localization of PSMD3 protein (PMID 38598786)
- [the compound co-treated with Furaldehyde] results in increased expression of and affects the localization of PSMD6 protein (PMID 38598786)
- [Sodium Chloride co-treated with the compound] results in increased expression of and affects the localization of PSMD6 protein (PMID 38598786)
- [Furaldehyde co-treated with the compound] results in decreased expression of PSMD7 protein (PMID 38598786)
- [Sodium Chloride co-treated with the compound] results in decreased expression of PSME1 protein (PMID 38598786)
- [Sodium Chloride co-treated with the compound] results in decreased expression of PSME2 protein (PMID 38598786)
- [Sodium Chloride co-treated with the compound] results in increased expression of and affects the localization of PSME2 protein (PMID 38598786)
- [Furaldehyde co-treated with the compound] results in decreased expression of PTBP1 protein (PMID 38598786)
- [Sodium Chloride co-treated with the compound] results in decreased expression of PTBP1 protein (PMID 38598786)
- [Sodium Chloride co-treated with the compound] results in increased expression of and affects the localization of PTBP1 protein (PMID 38598786)
- [Sodium Chloride co-treated with the compound] results in decreased expression of and affects the localization of PTGES3 protein (PMID 38598786)
- [Sodium Chloride co-treated with the compound] results in decreased expression of PTGFRN protein (PMID 38598786)
- [Sodium Chloride co-treated with the compound] results in increased expression of and affects the localization of PTGFRN protein (PMID 38598786)
- [Sodium Chloride co-treated with the compound] results in increased expression of and affects the localization of PTK2 protein (PMID 38598786)
- [Furaldehyde co-treated with the compound] results in decreased expression of PTMA protein (PMID 38598786)
- [Sodium Chloride co-treated with the compound] results in decreased expression of PTMA protein (PMID 38598786)
- [Sodium Chloride co-treated with the compound] results in increased expression of and affects the localization of PTPN1 protein (PMID 38598786)
- [the compound co-treated with Furaldehyde] results in decreased expression of and affects the localization of PTPN11 protein (PMID 38598786)
- [Sodium Chloride co-treated with the compound] results in increased expression of and affects the localization of PXN protein (PMID 38598786)
- [the compound co-treated with Furaldehyde] results in increased expression of and affects the localization of PYCARD protein (PMID 38598786)
- [Sodium Chloride co-treated with the compound] results in decreased expression of PYCARD protein (PMID 38598786)
- [Furaldehyde co-treated with the compound] results in decreased expression of PYGB protein (PMID 38598786)
- [the compound co-treated with Furaldehyde] results in increased expression of and affects the localization of PYGB protein (PMID 38598786)
- [Sodium Chloride co-treated with the compound] results in decreased expression of and affects the localization of PYGB protein (PMID 38598786)
- [the compound co-treated with Furaldehyde] results in increased expression of and affects the localization of PYGL protein (PMID 38598786)
- [Sodium Chloride co-treated with the compound] results in decreased expression of PYGL protein (PMID 38598786)
- [Sodium Chloride co-treated with the compound] results in increased expression of and affects the localization of PYGL protein (PMID 38598786)
- [Furaldehyde co-treated with the compound] results in decreased expression of PYM1 protein (PMID 38598786)
- [Sodium Chloride co-treated with the compound] results in decreased expression of PYM1 protein (PMID 38598786)
- [Sodium Chloride co-treated with the compound] results in increased expression of and affects the localization of PYM1 protein (PMID 38598786)
- [Sodium Chloride co-treated with the compound] results in increased expression of and affects the localization of RAB11A protein (PMID 38598786)
- [Sodium Chloride co-treated with the compound] results in increased expression of and affects the localization of RAB1A protein (PMID 38598786)
- [Sodium Chloride co-treated with the compound] results in increased expression of and affects the localization of RAB1B protein (PMID 38598786)
- [Sodium Chloride co-treated with the compound] results in increased expression of and affects the localization of RAB21 protein (PMID 38598786)
- [Sodium Chloride co-treated with the compound] results in increased expression of and affects the localization of RAB25 protein (PMID 38598786)
- [Sodium Chloride co-treated with the compound] results in increased expression of and affects the localization of RAB2A protein (PMID 38598786)
- [Sodium Chloride co-treated with the compound] results in decreased expression of and affects the localization of RAB3GAP2 protein (PMID 38598786)
- [Sodium Chloride co-treated with the compound] results in increased expression of RAB3GAP2 protein (PMID 38598786)
- [Sodium Chloride co-treated with the compound] results in increased expression of and affects the localization of RAB5C protein (PMID 38598786)
- [the compound co-treated with Furaldehyde] results in decreased expression of and affects the localization of RAB6A protein (PMID 38598786)
- [Sodium Chloride co-treated with the compound] results in decreased expression of RAB6A protein (PMID 38598786)
- [Sodium Chloride co-treated with the compound] results in increased expression of and affects the localization of RAB6A protein (PMID 38598786)
- [the compound co-treated with Furaldehyde] results in decreased expression of and affects the localization of RAB7A protein (PMID 38598786)
- [Sodium Chloride co-treated with the compound] results in increased expression of and affects the localization of RAB7A protein (PMID 38598786)
- [the compound co-treated with Furaldehyde] results in decreased expression of and affects the localization of RABGAP1 protein (PMID 38598786)
- [Sodium Chloride co-treated with the compound] results in decreased expression of and affects the localization of RABGAP1 protein (PMID 38598786)
- [Sodium Chloride co-treated with the compound] results in increased expression of and affects the localization of RACK1 protein (PMID 38598786)
- [Sodium Chloride co-treated with the compound] results in decreased expression of RAD23B protein (PMID 38598786)
- [Sodium Chloride co-treated with the compound] results in increased expression of and affects the localization of RAD23B protein (PMID 38598786)
- [Sodium Chloride co-treated with the compound] results in decreased expression of and affects the localization of RANBP2 protein (PMID 38598786)
- [Sodium Chloride co-treated with the compound] results in increased expression of RANBP2 protein (PMID 38598786)
- [Furaldehyde co-treated with the compound] results in decreased expression of RANGAP1 protein (PMID 38598786)
- [Sodium Chloride co-treated with the compound] results in decreased expression of and affects the localization of RANGAP1 protein (PMID 38598786)
- [the compound co-treated with Furaldehyde] results in decreased expression of and affects the localization of RAP1A protein (PMID 38598786)
- [Sodium Chloride co-treated with the compound] results in decreased expression of and affects the localization of RAP1GDS1 protein (PMID 38598786)
- [Sodium Chloride co-treated with the compound] results in increased expression of and affects the localization of RAP2B protein (PMID 38598786)
- [Furaldehyde co-treated with the compound] results in decreased expression of RARS1 protein (PMID 38598786)
- [Sodium Chloride co-treated with the compound] results in decreased expression of and affects the localization of RARS1 protein (PMID 38598786)
- [the compound co-treated with Furaldehyde] results in decreased expression of and affects the localization of RASA1 protein (PMID 38598786)
- [Sodium Chloride co-treated with the compound] results in decreased expression of and affects the localization of RASA1 protein (PMID 38598786)
- [Sodium Chloride co-treated with the compound] results in increased expression of RASA1 protein (PMID 38598786)
- [the compound co-treated with Furaldehyde] results in decreased expression of and affects the localization of RBM14 protein (PMID 38598786)
- [the compound co-treated with Furaldehyde] results in increased expression of and affects the localization of RBMX protein (PMID 38598786)
- [Sodium Chloride co-treated with the compound] results in decreased expression of RBMX protein (PMID 38598786)
- [Sodium Chloride co-treated with the compound] results in increased expression of and affects the localization of RBMX protein (PMID 38598786)
- [Sodium Chloride co-treated with the compound] results in decreased expression of and affects the localization of RCC2 protein (PMID 38598786)
- [Sodium Chloride co-treated with the compound] results in decreased expression of RCN1 protein (PMID 38598786)
- [the compound co-treated with Furaldehyde] results in increased expression of and affects the localization of RDX protein (PMID 38598786)
- [Sodium Chloride co-treated with the compound] results in decreased expression of RDX protein (PMID 38598786)
- [Sodium Chloride co-treated with the compound] results in increased expression of and affects the localization of RDX protein (PMID 38598786)
- [Sodium Chloride co-treated with the compound] results in increased expression of and affects the localization of RELA protein (PMID 38598786)
- [Sodium Chloride co-treated with the compound] results in decreased expression of and affects the localization of RNH1 protein (PMID 38598786)
- [Sodium Chloride co-treated with the compound] results in decreased expression of and affects the localization of RNPEP protein (PMID 38598786)
- [the compound co-treated with Furaldehyde] results in increased expression of and affects the localization of RPL10 protein (PMID 38598786)
- [Sodium Chloride co-treated with the compound] results in increased expression of and affects the localization of RPL10 protein (PMID 38598786)
- [the compound co-treated with Furaldehyde] results in increased expression of and affects the localization of RPL10A protein (PMID 38598786)
- [Sodium Chloride co-treated with the compound] results in increased expression of and affects the localization of RPL10A protein (PMID 38598786)
- [the compound co-treated with Furaldehyde] results in increased expression of and affects the localization of RPL13 protein (PMID 38598786)
- [Sodium Chloride co-treated with the compound] results in increased expression of and affects the localization of RPL13 protein (PMID 38598786)
- [Sodium Chloride co-treated with the compound] results in increased expression of and affects the localization of RPL14 protein (PMID 38598786)
- [the compound co-treated with Furaldehyde] results in increased expression of and affects the localization of RPL15 protein (PMID 38598786)
- [Sodium Chloride co-treated with the compound] results in increased expression of and affects the localization of RPL15 protein (PMID 38598786)
- [Sodium Chloride co-treated with the compound] results in increased expression of and affects the localization of RPL17-C18ORF32 protein (PMID 38598786)
- [the compound co-treated with Furaldehyde] results in increased expression of and affects the localization of RPL18 protein (PMID 38598786)
- [Sodium Chloride co-treated with the compound] results in increased expression of and affects the localization of RPL18 protein (PMID 38598786)
- [the compound co-treated with Furaldehyde] results in increased expression of and affects the localization of RPL18A protein (PMID 38598786)
- [Sodium Chloride co-treated with the compound] results in increased expression of and affects the localization of RPL18A protein (PMID 38598786)
- [Sodium Chloride co-treated with the compound] results in increased expression of RPL18A protein (PMID 38598786)
- [the compound co-treated with Furaldehyde] results in increased expression of and affects the localization of RPL19 protein (PMID 38598786)
- [Sodium Chloride co-treated with the compound] results in decreased expression of RPL19 protein (PMID 38598786)
- [Sodium Chloride co-treated with the compound] results in increased expression of and affects the localization of RPL19 protein (PMID 38598786)
- [Sodium Chloride co-treated with the compound] results in increased expression of and affects the localization of RPL21 protein (PMID 38598786)
- [Furaldehyde co-treated with the compound] results in increased expression of RPL23 protein (PMID 38598786)
- [Sodium Chloride co-treated with the compound] results in increased expression of and affects the localization of RPL23 protein (PMID 38598786)
- [Sodium Chloride co-treated with the compound] results in increased expression of RPL23 protein (PMID 38598786)
- [Furaldehyde co-treated with the compound] results in decreased expression of RPL23A protein (PMID 38598786)
- [the compound co-treated with Furaldehyde] results in increased expression of and affects the localization of RPL23A protein (PMID 38598786)
- [Sodium Chloride co-treated with the compound] results in decreased expression of RPL23A protein (PMID 38598786)
- [Sodium Chloride co-treated with the compound] results in increased expression of and affects the localization of RPL23A protein (PMID 38598786)
- [Sodium Chloride co-treated with the compound] results in increased expression of and affects the localization of RPL24 protein (PMID 38598786)
- [the compound co-treated with Furaldehyde] results in increased expression of and affects the localization of RPL26 protein (PMID 38598786)
- [Sodium Chloride co-treated with the compound] results in decreased expression of RPL26 protein (PMID 38598786)
- [Sodium Chloride co-treated with the compound] results in increased expression of and affects the localization of RPL26 protein (PMID 38598786)
- [Sodium Chloride co-treated with the compound] results in increased expression of and affects the localization of RPL27 protein (PMID 38598786)
- [the compound co-treated with Furaldehyde] results in increased expression of and affects the localization of RPL27A protein (PMID 38598786)
- [Sodium Chloride co-treated with the compound] results in increased expression of and affects the localization of RPL27A protein (PMID 38598786)
- [Sodium Chloride co-treated with the compound] results in increased expression of and affects the localization of RPL28 protein (PMID 38598786)
- [the compound co-treated with Furaldehyde] results in increased expression of and affects the localization of RPL3 protein (PMID 38598786)
- [Sodium Chloride co-treated with the compound] results in increased expression of and affects the localization of RPL3 protein (PMID 38598786)
- [the compound co-treated with Furaldehyde] results in increased expression of and affects the localization of RPL30 protein (PMID 38598786)
- [Sodium Chloride co-treated with the compound] results in increased expression of and affects the localization of RPL30 protein (PMID 38598786)
- [the compound co-treated with Furaldehyde] results in increased expression of and affects the localization of RPL31 protein (PMID 38598786)
- [Sodium Chloride co-treated with the compound] results in increased expression of and affects the localization of RPL31 protein (PMID 38598786)
- [Sodium Chloride co-treated with the compound] results in increased expression of and affects the localization of RPL32 protein (PMID 38598786)
- [the compound co-treated with Furaldehyde] results in increased expression of and affects the localization of RPL34 protein (PMID 38598786)
- [Sodium Chloride co-treated with the compound] results in increased expression of and affects the localization of RPL34 protein (PMID 38598786)
- [the compound co-treated with Furaldehyde] results in increased expression of and affects the localization of RPL35 protein (PMID 38598786)
- [Sodium Chloride co-treated with the compound] results in decreased expression of RPL35 protein (PMID 38598786)
- [Sodium Chloride co-treated with the compound] results in increased expression of and affects the localization of RPL35 protein (PMID 38598786)
- [the compound co-treated with Furaldehyde] results in increased expression of and affects the localization of RPL36 protein (PMID 38598786)
- [Sodium Chloride co-treated with the compound] results in decreased expression of RPL36 protein (PMID 38598786)
- [Sodium Chloride co-treated with the compound] results in increased expression of and affects the localization of RPL36 protein (PMID 38598786)
- [Furaldehyde co-treated with the compound] results in decreased expression of RPL36AL protein (PMID 38598786)
- [the compound co-treated with Furaldehyde] results in increased expression of and affects the localization of RPL36AL protein (PMID 38598786)
- [Sodium Chloride co-treated with the compound] results in decreased expression of RPL36AL protein (PMID 38598786)
- [Sodium Chloride co-treated with the compound] results in increased expression of and affects the localization of RPL36AL protein (PMID 38598786)
- [the compound co-treated with Furaldehyde] results in increased expression of and affects the localization of RPL4 protein (PMID 38598786)
- [Sodium Chloride co-treated with the compound] results in increased expression of and affects the localization of RPL4 protein (PMID 38598786)
- [the compound co-treated with Furaldehyde] results in increased expression of and affects the localization of RPL5 protein (PMID 38598786)
- [Sodium Chloride co-treated with the compound] results in increased expression of and affects the localization of RPL5 protein (PMID 38598786)
- [the compound co-treated with Furaldehyde] results in increased expression of and affects the localization of RPL6 protein (PMID 38598786)
- [Sodium Chloride co-treated with the compound] results in increased expression of and affects the localization of RPL6 protein (PMID 38598786)
- [the compound co-treated with Furaldehyde] results in increased expression of and affects the localization of RPL7 protein (PMID 38598786)
- [Sodium Chloride co-treated with the compound] results in increased expression of and affects the localization of RPL7 protein (PMID 38598786)
- [the compound co-treated with Furaldehyde] results in increased expression of and affects the localization of RPL7A protein (PMID 38598786)

Compound: pyrogallol 1,3-dimethyl ether (MeSH C010120)
